ALDH4A1 (Homo sapiens): relations recorded in Comparative Toxicogenomics Database
Pathway Commons computed the links between genes from records about chemicals. Many just mean that two genes share a chemical or a treatment in the cited papers.

ALDH4A1 has its expression controlled by FGF2 [PMID 37664457]; INS [PMID 28628672].
ALDH4A1 has its state changed by ABCC1 [PMID 12018890, 23052202, 26598702]; AQP9 [PMID 15336539, 16968895, 19100828, 23563754, 25953102, 26598702]; CSF3 [PMID 22940758, 26598702]; SLC2A1 [PMID 17064664, 26598702].
ALDH4A1 is affected by 17beta-estradiol [PMID 19619570]; 2,3,7,8-tetrachlorodibenzodioxine [PMID 19619570]; 3-isobutyl-1-methyl-7H-xanthine [PMID 28628672]; 4,4'-sulfonyldiphenol [PMID 28628672, 34186270]; 8'-apo-beta,psi-caroten-8'-al [PMID 17034753]; Aflatoxin B2 alpha [PMID 30157460]; Arsenic [PMID 25304211]; Arsenic Trioxide [PMID 26598702]; Bisphenol B [PMID 34186270]; CGP 52608 [PMID 28238834]; O-methyleugenol [PMID 32234424]; Resveratrol [PMID 19167446]; Selenium [PMID 19244175]; acrylamide [PMID 28959563, 32763439]; aflatoxin B1 [PMID 20106945, 27153756]; all-trans-retinoic acid [PMID 23724009]; aristolochic acid A [PMID 33212167]; atrazine [PMID 22378314]; benzo[a]pyrene [PMID 20106945, 21839799, 27901495, 32234424]; beta-carotene [PMID 17034753]; bisphenol A [PMID 16603574, 28628672, 32145629, 34186270, 37567409]; bisphenol F [PMID 28628672, 34186270]; cadmium atom [PMID 24084258, 24376830]; caffeine [PMID 35688186]; calcitriol [PMID 21592394].
ALDH4A1 is affected by cisplatin [PMID 27392435]; copper(II) sulfate [PMID 19549813]; coumestrol [PMID 19167446]; cyclosporin A [PMID 20106945, 23830897, 25562108, 27989131]; dexamethasone [PMID 25047013, 28628672]; doxorubicin [PMID 26873546, 29803840]; hesperetin; indometacin [PMID 28628672]; ivermectin [PMID 32959892]; paracetamol [PMID 29067470]; perfluorononanoic acid [PMID 32588087]; propanal [PMID 26079696]; quercetin [PMID 16455785, 21632981]; sulforaphane [PMID 31838189]; sunitinib [PMID 31533062]; tert-butyl hydroperoxide [PMID 15336504]; testosterone [PMID 21592394]; triclosan [PMID 30510588]; valproic acid [PMID 29154799].
ALDH4A1 is in a complex with RORA.